RHEA:73031: Cd(2+)(out) + H(+)(out) = Cd(2+)(in) + H(+)(in)

Participants:
- Cd(2+) [cadmium(2+)] (outside): CHEBI:48775; formula Cd, charge 2; SMILES [Cd+2]
- H(+) [hydron] (outside): CHEBI:15378; formula H, charge 1; SMILES [H+]
- Cd(2+) [cadmium(2+)] (inside): CHEBI:48775; formula Cd, charge 2; SMILES [Cd+2]
- H(+) [hydron] (inside): CHEBI:15378; formula H, charge 1; SMILES [H+]
Reaction SMILES (left to right): [Cd+2].[H+]>>[Cd+2].[H+]
Status: approved, transport across a membrane, chemically balanced.

Enzymes curated in Swiss-Prot (3 proteins, 3 organisms):
- Homo sapiens (Human): SLC11A2, Natural resistance-associated macrophage protein 2 (P49281; experimental; PMID:17109629, PMID:25326704)
- Rattus norvegicus (Rat): Slc11a2, Natural resistance-associated macrophage protein 2 (O54902; experimental; PMID:9242408)
- Mus musculus (Mouse): Slc11a2, Natural resistance-associated macrophage protein 2 (P49282; by similarity)

Literature: PMID:22736759, PMID:9242408
